Reaction: 2-Hexaprenyl-6-hydroxyphenol + S-Adenosyl-L-methionine <=> 2-Hexaprenyl-6-methoxyphenol + S-Adenosyl-L-homocysteine
KEGG reaction R04981

[Equation]
2-Hexaprenyl-6-hydroxyphenol + S-Adenosyl-L-methionine <=> 2-Hexaprenyl-6-methoxyphenol + S-Adenosyl-L-homocysteine

[Compounds]
  S-Adenosyl-L-methionine (C00019, C15H22N6O5S)
  S-Adenosyl-L-homocysteine (C00021, C14H20N6O5S)
  2-Hexaprenyl-6-hydroxyphenol (C05801, C36H54O2)
  2-Hexaprenyl-6-methoxyphenol (C05802, C37H56O2)

[Substrate-product pairs]
  S-Adenosyl-L-methionine / S-Adenosyl-L-homocysteine (RC00003)
  2-Hexaprenyl-6-hydroxyphenol / 2-Hexaprenyl-6-methoxyphenol (RC00392)

[Enzymes]
  (EC 2.1.1.-)
